Organism: Bos taurus
Type: enzyme
General function: Energy production and conversion

Associated metabolites
NAD; NADH

Protein: GPD1L protein (gene GPD1L, UniProt A6QQR7, BMDBP02255)